5-methylthiopentylhydroximoyl-cysteinylglycine (cpd23394) in ModelSEED biochemistry

formula C11H21N3O4S2, charge 0, mass 323.0; SMILES CSCCCC/C(=N/O)SC[C@H]([NH3+])C(=O)NCC(=O)[O-]; InChIKey FPKWDSJLQYQAEF-DAPVSWSBSA-N

Synonyms: (E)-1-(L-cysteinylglycin-S-yl)-N-hydroxy-omega-(methylsulfanyl)pentan-1-imine; (Z)-1-(L-cysteinylglycin-S-yl)-N-hydroxy-omega-(methylsulfanyl)pentan-1-imine

MetaCyc CPD-12394

Formed in:
- H2O + 5-methylthiopentylhydroximoyl-glutathione <=> L-Glutamate + 5-methylthiopentylhydroximoyl-cysteinylglycine (rxn21820)
Consumed in:
- H2O + 5-methylthiopentylhydroximoyl-cysteinylglycine <=> H+ + L-Serylglycine + 5-methylthiopentylhydroximate (rxn21828, EC 4.4.1.M2)
- H2O + 5-methylthiopentylhydroximoyl-cysteinylglycine <=> Glycine + S-5-methylthiopentylhydroximoyl-L-cysteine (rxn41037, EC 3.4.13.a)